A compound

Properties:
Formula: C20H13N3O
Exact mass: 311.1059
Mol weight: 311.3367

Reactions:
Chromopyrrolate + 2 Oxygen + 2 NADH + 3 H+ <=> this compound + 2 CO2 + 3 H2O + 2 NAD+ (R11121, EC 1.13.12.-)
this compound + dTDP-L-ristosamine <=> Holyrine A + dTDP (R11122, EC 2.4.-.-)

Pathways:
Staurosporine biosynthesis (map00404)
Metabolic pathways (map01100)
Biosynthesis of secondary metabolites (map01110)

Modules:
Staurosporine biosynthesis, tryptophan => staurosporine (M00805)

The compound described above: K-252c
KEGG compound C21126

Cross-references:
PubChem: 312642095
PDB-CCD: K2C[PDBj]
